A compound

Properties
* Formula: C20H14O5
* Exact mass: 334.0841
* Mol weight: 334.32

Reactions
* 8-O-Methyltetrangulol <=> this compound (R06652)
* 19-Hydroxytetrangulol <=> this compound (R06654)
* this compound <=> PD116740 (R06655)

Pathways
* Biosynthesis of type II polyketide products (map01057)

Classification
* Lipids > PK  Polyketides > PK08 Angucyclines

This compound is 19-Hydroxy-8-O-methyltetrangulol.
KEGG compound C12400

Cross-references
* PubChem: 582790
* NIKKAJI: J2.783.311J
